BICRA (Homo sapiens): relations recorded in Comparative Toxicogenomics Database

BICRA is affected by 17beta-estradiol [PMID 22574217]; 2,3,7,8-tetrachlorodibenzodioxine [PMID 21570461, 22298810, 22574217]; 2-methylcholine [PMID 21179406]; Aflatoxin B2 alpha [PMID 30157460]; Delta(9)-tetrahydrocannabinol [PMID 29691375]; FR900359 [PMID 37730182]; Resveratrol [PMID 23557933]; Selenium [PMID 19244175]; atrazine [PMID 22378314, 25929836]; benzo[a]pyrene [PMID 27901495]; bisphenol A [PMID 31601247]; butanal [PMID 26079696]; carcinogenic agent [PMID 22269147]; cisplatin [PMID 27392435]; dicrotophos [PMID 28302478]; disodium selenite [PMID 18175754]; fulvestrant [PMID 31601247]; mutagen [PMID 22269147]; propanal [PMID 26079696]; tebuconazole [PMID 30458266]; temozolomide [PMID 31758290]; valproic acid [PMID 29154799].